Relations of Homo sapiens PDPK1 in Comparative Toxicogenomics Database, through Pathway Commons
Pathway Commons computed the links between genes from records about chemicals. Many just mean that two genes share a chemical or a treatment in the cited papers.

PDPK1 has its state changed by AQP7 [PMID 11972053, 32406909]; AQP9 [PMID 11972053, 19341753, 32406909]; AS3MT [PMID 28537708, 32406909]; CTSL [PMID 23968587, 32406909]; CYP2A13 [PMID 26084420]; EGF [PMID 1374684, 1381348, 2466336, 2833705, 7543144, 7624799 and 117 more]; GSTO1 [PMID 16930657, 32406909]; IL1B; MIR138-1 [PMID 26084420]; PNP [PMID 12928150, 19248796, 32406909]; SLCO1B1 [PMID 16479312, 32406909].
PDPK1 is affected by 17beta-estradiol [PMID 17404688]; 2-methylcholine [PMID 21179406]; Arsenic Trioxide [PMID 14633726]; CGP 52608 [PMID 28238834]; Copper [PMID 30911355]; Glyphosate [PMID 31295307]; Goe 6976 [PMID 10998351]; N-tosyl-L-phenylalanyl chloromethyl ketone [PMID 16178010, 17136479]; OSU-03012; Resveratrol [PMID 16343977]; Selenium [PMID 19244175]; Vitamin E [PMID 19244175]; acrolein [PMID 32699268, 32845096]; aflatoxin B1 [PMID 26084420]; allyl isothiocyanate [PMID 37318315]; alpha-pinene [PMID 32699268]; amiloride [PMID 16059913]; aristolochic acid A [PMID 33212167]; arsenite(3-) [PMID 32406909]; atorvastatin [PMID 18172863]; benzo[a]pyrene [PMID 27901495]; benzo[a]pyrene diol epoxide I [PMID 19150397]; beryllium sulfate [PMID 35679967]; bisdemethoxycurcumin [PMID 35735092]; cadmium atom [PMID 14499349].
PDPK1 is affected by cadmium dichloride [PMID 33129824]; caffeine [PMID 35688186]; carbamazepine [PMID 24752500]; celecoxib [PMID 12000750, 15499625, 16178010, 18172863]; chelator [PMID 30911355]; cisplatin [PMID 25450742]; crocidolite asbestos [PMID 17191120, 21570478]; curcumin [PMID 34634291]; cyclosporin A [PMID 25562108]; diclofenac [PMID 24752500]; icariside II [PMID 25119583]; ivermectin [PMID 32959892]; lipopolysaccharide [PMID 20054000, 22003094, 23735482]; maleic acid [PMID 28392987]; metformin [PMID 32589349]; microcystin-LR [PMID 20421190]; ozone [PMID 32699268, 32845096, 35430440]; paracetamol [PMID 22230336]; pentanal [PMID 26079696]; progesterone [PMID 17404688]; rigosertib [PMID 19198627, 25316768]; trichostatin A [PMID 28542535]; urethane [PMID 28818685]; valproic acid [PMID 23179753]; volatile organic compound [PMID 32699268].
PDPK1 is in a complex with G3BP1; RORA.